Published model iMO1056: Sulfur metabolism
Organism: Pseudomonas aeruginosa PAO1
1 reaction and 1 gene.
The model file names no subsystems; reactions are grouped by the subsystem or pathway that their identifiers have in BiGG, VMH, KEGG or MetaCyc, so a group may be only a fragment of its pathway.

reaction | equation | compartment | EC | gene rule | PMID
thiosulfate sulfurtransferase | cyanide + Thiosulfate => H+ + Sulfite + Thiocyanate | cytosol | - | rhdA [PA4956] | -